A KEGG ortholog group

[Pathways]
  Cell cycle (map04110)
  Oocyte meiosis (map04114)
  Human T-cell leukemia virus 1 infection (map05166)

[Functional classification]
  KEGG Orthology (KO) > Brite Hierarchies > Protein families: genetic information processing > Chromosome and associated proteins
  Chromosome and associated proteins > Eukaryotic type > Sister chromatid separation proteins > Securin and associated proteins

The ortholog described above: securin
KEGG ortholog K06635
Symbol: PTTG

[Genes in model organisms]
  Homo sapiens (human): PTTG2, PTTG1
  Mus musculus (house mouse): Pttg1
  Rattus norvegicus (rat): Pttg1
  Danio rerio (zebrafish): pttg1

[Cross-references]
  GO: 0004869

[References]
  Moreno-Mateos MA et al. PTTG1/securin modulates microtubule nucleation and cell migration. Mol Biol Cell 22:4302-11 (2011) doi:10.1091/mbc.E10-10-0838
  Dominguez A et al. hpttg, a human homologue of rat pttg, is overexpressed in hematopoietic neoplasms. Evidence for a transcriptional activation function of hPTTG. Oncogene 17:2187-93 (1998) PMID:9811450
